Caption: Mechanism of disease resistance in the tobacco trans-FTX271 gene. Indicates that the pathway is enhanced. Means an uncertain path. Indicates that the pathway is inhibited. Means gene expression.
Paper: FTX271: A potential gene resource for plant antiviral transgenic breeding. Yuhan Zhang, et al. Front Microbiol. 2022;13:1003478. PMC9558137, F8
Pathway figure: FTX271: A potential gene resource for plant antiviral transgenic breeding
